MNXR167684: reaction in the MetaNetX namespace

Reaction: (2E,11Z)-octadecadienoyl-CoA + H(+) + NADPH = NADP(+) + (11Z)-octadecenoyl-CoA
Mass and charge balanced.
Compounds:
- (2E,11Z)-octadecadienoyl-CoA (MNXM1101925; chebi:76558), C39H62N7O17P3S, charge -4, SMILES CCCCCC/C=C\CCCCCCC/C=C/C(=O)SCCNC(=O)CCNC(=O)[C@H](O)C(C)(C)COP(=O)([O-])OP(=O)([O-])OC[C@H]1O[C@@H](N2C=NC3=C2N=CN=C3N)[C@H](O)[C@@H]1OP(=O)([O-])[O-]
- H(+) (MNXM1; mnx:PROTON), H, charge 1, SMILES [H+]
- NADPH (MNXM738702; chebi:57783), C21H26N7O17P3, charge -4, SMILES NC(=O)C1=CN([C@@H]2O[C@H](COP(=O)([O-])OP(=O)([O-])OC[C@H]3O[C@@H](N4C=NC5=C4N=CN=C5N)[C@H](OP(=O)([O-])[O-])[C@@H]3O)[C@@H](O)[C@H]2O)C=CC1
- NADP(+) (MNXM5; chebi:58349), C21H25N7O17P3, charge -3, SMILES NC(=O)C1=CC=C[N+]([C@@H]2O[C@H](COP(=O)([O-])OP(=O)([O-])OC[C@H]3O[C@@H](N4C=NC5=C4N=CN=C5N)[C@H](OP(=O)([O-])[O-])[C@@H]3O)[C@@H](O)[C@H]2O)=C1
- (11Z)-octadecenoyl-CoA (MNXM728520; chebi:75121), C39H64N7O17P3S, charge -4, SMILES CCCCCC/C=C\CCCCCCCCCC(=O)SCCNC(=O)CCNC(=O)[C@H](O)C(C)(C)COP(=O)([O-])OP(=O)([O-])OC[C@H]1O[C@@H](N2C=NC3=C2N=CN=C3N)[C@H](O)[C@@H]1OP(=O)([O-])[O-]

The same reaction in each source database:
- Rhea 39691: (2E,11Z)-octadecadienoyl-CoA + NADPH + H(+) = (11Z)-octadecenoyl-CoA + NADP(+)
